MNXR177864: 3-oxo-C86-trans-methoxy-mycolate-synthase

Reaction: CO2 + a 3-oxo-C86-trans-methoxy-mycolate-[pks13] = 2-carboxyl-cerotoyl-pks13 + trans-methoxy-meroacyl-pks13-ks
Not balanced or not checked.
EC numbers: 2.1.1.-

The same reaction in each source database:
- ModelSEED rxn26716 (3-oxo-C86-trans-methoxy-mycolate-synthase; RXN1G-888.c): 2-carboxyl-cerotoyl-pks13 + trans-methoxy-meroacyl-pks13-ks = CO2 + 3-oxo-C86-trans-methoxy-mycolate-pks13
